# CUL4B-DDB1-WDR26 complex

Organism: Homo sapiens
Source: CORUM
Cell line: HEK293 cells
Purification: coimmunoprecipitation
Reference: PMID 17041588

Subunits (3):
- DDB1 (damage specific DNA binding protein 1): DNA damage-binding protein 1
- WDR26 (WD repeat domain 26): WD repeat-containing protein 26
- CUL4B (cullin 4B): Cullin-4B
